Pla2g1b (MGI:MGI:101842)
Organism: Mus musculus
Type: Gene Ontology causal activity model

Annotated activities:
- Pla2g1b has A2-type glycerophospholipase activity [direct assay: PMID 10531313]
- Pla2g1b acts causally upstream of or within phospholipid catabolic process [author statement supported by traceable reference: PMID 11266383]
- Pla2g1b has signaling receptor binding [direct assay: PMID 10066760]
Other statements:
- Pla2g1b (located in extracellular region) [author statement supported by traceable reference: PMID 11266383]